# Arogenate dehydrogenase

Organism: Arabidopsis thaliana

## Subunits
Arogenate dehydrogenase 1, chloroplastic (TYRAAT1, UniProt Q944B6), EC 1.3.1.78. Involved in the biosynthesis of tyrosine. Has no prephenate dehydrogenase activity.
Arogenate dehydrogenase 2, chloroplastic (TYRAAT2, UniProt Q9LMR3), EC 1.3.1.78. Involved in the biosynthesis of tyrosine. Has a weak prephenate dehydrogenase activity.

## Reactions catalysed
L-Arogenate + NADP => NADPH + Carbon dioxide + L-Tyrosine